# Cobalamin regulon

Organism: Lactobacillus helveticus DPC 4571
Source: RegPrecise 3
Regulator type: RNA regulatory element
Size: 1 genes in 1 operons
Method: comparative genomics reconstruction; positions are relative to the first gene's start codon

Regulated operons:
Operon lhv_1952
  Element: AACGCGCGCTATGCT... at -383 (score 79.2)
  lhv_1952: hypothetical protein

Biological process: Cobalamin biosynthesis
Effector: Adenosylcobalamin
Regulator family: RF00174
Regulog: Cobalamin - Lactobacillaceae
